Relations of Homo sapiens ALMS1P1 in Comparative Toxicogenomics Database, through Pathway Commons

ALMS1P1 is affected by S-(1,2-dichlorovinyl)-L-cysteine [PMID 35811015]; cisplatin [PMID 27392435]; copper(II) sulfate [PMID 19549813]; sodium arsenite [PMID 34032870].